Kinetic measurements of one enzymatic reaction
Homo sapiens: carboxylesterase (EC 3.1.1.1), CES2 (O00748). Source: Characterization of pyrethroid hydrolysis by the human liver carboxylesterases hCE-1 and hCE-2 (PMID 16359636).
  - forward direction; tissue liver; rate law Michaelis-Menten; recombinant; pH 8, 37 °C; kcat 0.005167 ± 0.0008333 s^-1, kcat/Km(alpha-Cyano-(6-methoxy-2-naphthyl)-methyl-2,2,3,3-tetramethylcyclopropane-1-carboxylate) 1000 ± 166.7 M^-1 s^-1, Km(alpha-Cyano-(6-methoxy-2-naphthyl)-methyl-2,2,3,3-tetramethylcyclopropane-1-carboxylate) 5.4e-06 ± 1.2e-06 M
Homo sapiens: carboxylesterase (EC 3.1.1.1), CES1 (P23141). Source: Characterization of pyrethroid hydrolysis by the human liver carboxylesterases hCE-1 and hCE-2 (PMID 16359636).
  - forward direction; tissue liver; rate law Michaelis-Menten; recombinant; pH 8, 37 °C; kcat 0.005 ± 0.0008333 s^-1, Km(alpha-Cyano-(6-methoxy-2-naphthyl)-methyl-2,2,3,3-tetramethylcyclopropane-1-carboxylate) 1.5e-06 ± 2e-07 M, kcat/Km(alpha-Cyano-(6-methoxy-2-naphthyl)-methyl-2,2,3,3-tetramethylcyclopropane-1-carboxylate) 3333 ± 500 M^-1 s^-1

Reaction: H2O + alpha-Cyano-(6-methoxy-2-naphthyl)-methyl-2,2,3,3-tetramethylcyclopropane-1-carboxylate <-> alpha-Cyano-(6-methoxy-2-naphthyl)-methanol + 1-Carboxy-2,2,3,3-tetramethylcyclopropane (SABIO-RK)